RAMP2-SCTR complex
Homo sapiens, CORUM

Receptor activity-modulating proteins (RAMPs) are accessory molecules that form complexes with specific G protein-coupled receptors (GPCRs) and modulate their functions. RAMPs modulate both G protein dependent and independent signal transduction among the glucagon receptor family members in a receptor-specific manner (PMID: 35256936).

Functions: G-protein alpha-subunit binding; G protein-coupled receptor signaling pathway; cAMP-mediated signaling; arrestin family protein binding
Cell line: COS-7 cells; HEK293A cells
Purification: bioluminescence resonance energy transfer; immunostaining
Reference: PMID 35256936

Subunits (2):
- SCTR (secretin receptor): Secretin receptor
- RAMP2 (receptor activity modifying protein 2): Receptor activity-modifying protein 2
